RHEA:54160: [ribosomal protein uS12]-(3S)-3-hydroxy-L-proline + 2-oxoglutarate + O2 = [ribosomal protein uS12]-(3S)-3,4-dihydroxy-L-proline + succinate + CO2

Left side:
- [ribosomal protein uS12]-(3S)-3-hydroxy-L-proline: GENERIC:13818; reactive part trans-3-hydroxy-L-proline residue (CHEBI:85428)
- 2-oxoglutarate [2-oxoglutarate(2−)]: CHEBI:16810; formula C5H4O5, charge -2; SMILES O=C([O-])CCC(=O)C(=O)[O-]
- O2 [dioxygen]: CHEBI:15379; formula O2, charge 0; SMILES O=O
Right side:
- [ribosomal protein uS12]-(3S)-3,4-dihydroxy-L-proline: GENERIC:13817; reactive part (3S)-3,4-dihydroxy-L-proline residue (CHEBI:138052)
- succinate [succinate(2−)]: CHEBI:30031; formula C4H4O4, charge -2; SMILES O=C([O-])CCC(=O)[O-]
- CO2 [carbon dioxide]: CHEBI:16526; formula CO2, charge 0; SMILES O=C=O
Reaction SMILES (left to right): *C(=O)[C@@H]1[C@@H](O)CCN1*.O=C([O-])CCC(=O)C(=O)[O-].O=O>>*C(=O)[C@@H]1[C@@H](O)C(O)CN1*.O=C([O-])CCC(=O)[O-].O=C=O
Status: approved, chemically balanced.

Enzymes curated in Swiss-Prot (3 proteins, 3 organisms):
- Ostreococcus tauri (Marine green alga): Ogd, Prolyl 3,4-dihydroxylase OGFOD1 (Q01F03; experimental; PMID:24550462)
- Saccharomyces cerevisiae (strain ATCC 204508 / S288c) (Baker's yeast): TPA1, Prolyl 3,4-dihydroxylase TPA1 (P40032; experimental; PMID:24550462, PMID:25728928)
- Schizosaccharomyces pombe (strain 972 / ATCC 24843) (Fission yeast): ofd1, Prolyl 3,4-dihydroxylase ofd1 (Q11120; experimental; PMID:24550462)

Literature: PMID:24550462
